FBXL2 (F-box and leucine-rich repeat protein 2)
Signalling relations curated in SPIKE. Organism: Homo sapiens.

- Interacts with: SKP1 (IP) [PMID 16189514, 19159283]; COL7A1 (IP) [PMID 16169070]